MNXR134094: glucuronosyltransferase

Reaction: UDP (MNXM1102128) + 5alpha-androstane-3alpha,17beta-diol 3-O-(beta-D-glucuronate) (MNXM1368633) + H(+) (MNXM1) = UDP-alpha-D-glucuronate (MNXM1104890) + androstane-3,17-diol (MNXM1107883)
Mass and charge balanced.
EC numbers: 2.4.1.17 (glucuronosyltransferase)

The same reaction in each source database:
- SABIO-RK 9894: UDPglucuronate + Androstanediol = UDP + Androstanediol glucuronide
